coumaryl acetate (cpd23298) in ModelSEED biochemistry

formula C11H12O3, charge 0, mass 192.0; SMILES CC(=O)OC/C=C/c1ccc(O)cc1; InChIKey UUEPXFWSBUIUAZ-NSCUHMNNSA-N

Synonyms: (2E)-3-(4-hydroxyphenyl)prop-2-en-1-yl acetate; trans-coumaryl acetate; trans-p-hydroxycinnamyl acetate

KEGG C20465; MetaCyc CPD-12215; ChEBI 73346

Formed in:
- Acetyl-CoA + p-Coumaryl alcohol <=> CoA + coumaryl acetate (rxn40104)
Consumed in:
- NADPH + coumaryl acetate => NADP + Acetate + anol (rxn21589, EC 1.1.1.-)
- H2O + coumaryl acetate => Acetate + H+ + p-Coumaryl alcohol (rxn23269)
- NADPH + coumaryl acetate => NADP + Acetate + Chavicol (rxn40103)